gossypol biosynthesis (MetaCyc pathway; reactions matched in BKMS-react)

- (+)-delta-cadinene synthase (EC 4.2.3.13); (-)-delta-cadinene synthase (EC 4.2.3.97): (2E,6E)-farnesyl diphosphate = (+)-delta-cadinene + diphosphate
   note: natural substrates
   ids: KEGG R02311; MetaCyc 4.6.1.11-RXN,RXN-12832; BRENDA BR48351,BR49934
-  (EC 1.14.14): (+)-delta-cadinene + reduced [NADPH-hemoprotein reductase] + dioxygen = 8-hydroxy-(+)-delta-cadinene + oxidized [NADPH-hemoprotein reductase] + H2O
   note: natural substrates, generic, protein
   ids: MetaCyc RXN-9045
- no enzyme assigned: desoxyhemigossypol + dioxygen + H2O = hemigossypol + hydrogen peroxide
   note: natural substrates
   ids: MetaCyc RXN-9047
- laccase (EC 1.10.3.2) [Arabidopsis thaliana LAC10, LAC11, LAC12, LAC13, LAC14, TT10, LAC16, LAC17, LAC1, LAC2, LAC3, IRX12; Bacillus subtilis subsp. subtilis str. 168 cotA]: hemigossypol + dioxygen = gossypol + H2O
   note: natural substrates
   ids: MetaCyc RXN-9048
- no enzyme assigned: desoxyhemigossypol-6-methyl ether + dioxygen + H2O = hemigossypol-6-methyl ether + hydrogen peroxide
   note: natural substrates
   ids: MetaCyc RXN-9050
- laccase (EC 1.10.3.2) [Arabidopsis thaliana LAC10, LAC11, LAC12, LAC13, LAC14, TT10, LAC16, LAC17, LAC1, LAC2, LAC3, IRX12; Bacillus subtilis subsp. subtilis str. 168 cotA]: hemigossypol-6-methyl ether + dioxygen = gossypol-6,6'-dimethyl ether + H2O
   note: natural substrates
   ids: MetaCyc RXN-9051
-  (EC 2.1.1): S-adenosyl-L-methionine + desoxyhemigossypol = H+ + desoxyhemigossypol-6-methyl ether + S-adenosyl-L-homocysteine
   note: natural substrates
   ids: MetaCyc RXN-9049
- no enzyme assigned: 8-hydroxy-(+)-delta-cadinene = desoxyhemigossypol
   note: Multiple steps are involved. The intermediate steps are not clear.; natural substrates
   ids: MetaCyc RXN-9046
Gene names in square brackets are Swiss-Prot proteins with that EC number.